# HOXA10
Type: protein
Organism: Homo sapiens
Identifier: P31260
Protein name: Homeobox protein Hox-A10

Curated causal relations that act on it:
- PTPN11 (Tyrosine-protein phosphatase non-receptor type 11) up-regulates HOXA10 by dephosphorylation.
  Evidence (PMID 19022774; Homo sapiens): We also identified hoxa10 as a substrate for shp2 in undifferentiated myeloid cells, an effect that diminished during myelopoiesis. However, a constitutively active form of shp2 dephosphorylated hoxa10 throughout ex vivo myelopoiesis and sustained repression of hoxa10 target genes involved in phagocyte effector functions.
- KDM6A (Lysine-specific demethylase 6A) increases the expression of HOXA10 by transcriptional regulation.
  Evidence (PMID 24561908; Homo sapiens): Evidence for direct involvement of UTX in regulation of HOX gene activity was demonstrated through UTX knockdown experiments in HEK293T cells in which loss of UTX induced transcriptional repression of HOXA and HOXC clusters.
- SETBP1 (SET-binding protein) increases the expression of HOXA10 by transcriptional regulation (indirect).
  Evidence (PMID 22566606; Homo sapiens, leukemia cell): Setbp1 activates hoxa9 and hoxa10 expression in myeloid progenitors
- EZH2 (Histone-lysine N-methyltransferase EZH2) represses the expression of HOXA10 by transcriptional regulation.
  Evidence (PMID 20565746; Homo sapiens): These data support the proposed regulatory impact of particular PRC2-proteins in expression of HOXA9 and HOXA10 in NK/T-cells. In mammalian cells knockdown of PRC2 components EZH2 or PHF1 led to upregulated HOXA gene expression.
- FLI1 (Friend leukemia integration 1 transcription factor) represses the expression of HOXA10 by transcriptional regulation (indirect).
  Evidence (PMID 17688409; Homo sapiens, megakaryocyte cell line): Transcription factors GATA-1 and Fli-1 regulate human HOXA10 expression in megakaryocytic cells. Mutation of the GATA-1 and the Ets-1 motifs amplified the expression of HOXA10 in HEL and K562 cells, confirming the importance of these cis-acting elements in regulating HOXA10 expression in megakaryocytic cells. Chromatin immunoprecipitation (ChIP) and chloramphenicol acetyl transferase (CAT) assays confirm that HOXA11 binds to the putative binding site, resulting in repression of HOXA10 expression.
- GATA1 (Erythroid transcription factor) represses the expression of HOXA10 by transcriptional regulation (indirect).
  Evidence (PMID 17688409; Homo sapiens): Transcription factors GATA-1 and Fli-1 regulate human HOXA10 expression in megakaryocytic cells. Mutation of the GATA-1 and the Ets-1 motifs amplified the expression of HOXA10 in HEL and K562 cells, confirming the importance of these cis-acting elements in regulating HOXA10 expression in megakaryocytic cells. Chromatin immunoprecipitation (ChIP) and chloramphenicol acetyl transferase (CAT) assays confirm that HOXA11 binds to the putative binding site, resulting in repression of HOXA10 expression.
- HOXA11 (Homeobox protein Hox-A11) represses the expression of HOXA10 by transcriptional regulation (indirect).
  Evidence (PMID 17688409; Homo sapiens, megakaryocyte cell line): Chromatin immunoprecipitation (ChIP) and chloramphenicol acetyl transferase (CAT) assays confirm that HOXA11 binds to the putative binding site, resulting in repression of HOXA10 expression.
- PHF1 (PHD finger protein 1) represses the expression of HOXA10 by transcriptional regulation.
  Evidence (PMID 20565746; Homo sapiens): These data support the proposed regulatory impact of particular PRC2-proteins in expression of HOXA9 and HOXA10 in NK/T-cells. In mammalian cells knockdown of PRC2 components EZH2 or PHF1 led to upregulated HOXA gene expression.